1,5-anhydro-2-deoxy-D-lyxo-hex-1-enitol (cpd26070) in ModelSEED biochemistry

formula C6H10O4, charge 0, mass 146.0; SMILES OC[C@H]1OC=C[C@@H](O)[C@H]1O; InChIKey YVECGMZCTULTIS-HSUXUTPPSA-N

Synonyms: D-galactal; arabino-hex-5-enitol, 2,6-anhydro-5-deoxy-

MetaCyc CPD0-1300

Formed in:
- H2O [inside] + ATP [inside] + 1,5-anhydro-2-deoxy-D-lyxo-hex-1-enitol [outside] => ADP [inside] + Phosphate [inside] + H+ [inside] + 1,5-anhydro-2-deoxy-D-lyxo-hex-1-enitol [inside] (rxn18443, EC 3.6.3.17)
- 1,5-anhydro-2-deoxy-D-lyxo-hex-1-enitol [outside] <=> 1,5-anhydro-2-deoxy-D-lyxo-hex-1-enitol [inside] (rxn29461)
- H+ [outside] + 1,5-anhydro-2-deoxy-D-lyxo-hex-1-enitol [outside] <=> H+ [inside] + 1,5-anhydro-2-deoxy-D-lyxo-hex-1-enitol [inside] (rxn29633)